MNXR171991: reaction in the MetaNetX namespace

Reaction: bradykinin(1-7) (MNXM1094928) + L-phenylalanine (MNXM741664) = bradykinin(1-8) (MNXM164406) + H2O (WATER)
Mass and charge balanced.
Compounds:
- bradykinin(1-7) (MNXM1094928; chebi:147352), C35H53N10O9, charge 1, SMILES NC(=[NH2+])NCCC[C@H]([NH3+])C(=O)N1CCC[C@H]1C(=O)N1CCC[C@H]1C(=O)NCC(=O)N[C@@H](CC1=CC=CC=C1)C(=O)N[C@@H](CO)C(=O)N1CCC[C@H]1C(=O)[O-]
- L-phenylalanine (MNXM741664; chebi:58095), C9H11NO2, charge 0, SMILES [NH3+][C@@H](CC1=CC=CC=C1)C(=O)[O-]
- bradykinin(1-8) (MNXM164406; chebi:133069), C44H62N11O10, charge 1, SMILES NC(=[NH2+])NCCC[C@H]([NH3+])C(=O)N1CCC[C@H]1C(=O)N1CCC[C@H]1C(=O)NCC(=O)N[C@@H](CC1=CC=CC=C1)C(=O)N[C@@H](CO)C(=O)N1CCC[C@H]1C(=O)N[C@@H](CC1=CC=CC=C1)C(=O)[O-]
- H2O (WATER; mnx:WATER), H2O, charge 0, SMILES [H]O[H]

The same reaction in each source database:
- Rhea 63536: bradykinin(1-8) + H2O = bradykinin(1-7) + L-phenylalanine
